Target: EIF4E
Organism: Homo sapiens
Identifier: P06730
Protein name: Eukaryotic translation initiation factor 4E

Regulation collected from pathway and interaction resources:
1. EIF4EBP1 (Eukaryotic translation initiation factor 4E-binding protein 1) inhibits (majority of sources) or activates EIF4E [BioGRID, CA1, CancerCellMap, Cui2007, DIP, ELM, HINT, HPRD, HuRI, InnateDB, IntAct, KEGG, LMPID, Lit-BM-17, NetPath, SIGNOR, SPIKE, Wang; PMID 10364159, 10405182, 10698949, 11605658, 12071973, 12588975, 12747804, 16242075, 18957614, 21798997, 7935836, 12105188, 18955708, 20880835, 21191102, 22678294, 10394359, 10406811, 10022874, 10330171, 10772338, 12867426, 15153109, 16271312, 17316564, 17353931, 17631896, 19834456, 20224576, 22178476, 24211447, 24931163, 25702871, 27592390, 33852892, 33961781, 7651417, 8521827, 11553333, 15094042, 16648488, 16824195, 17254965, 8816458, 12482586, 12604610, 12747827, 16189514, 16467844, 17689282, 16504179, 24722188, 25416956, 32296183, 10753870, 15767663, 16798736, 22509910, 22586265, 26186194, 23584478, 11146653, 15550948, 15661536]
2. MKNK1 (MAP kinase-interacting serine/threonine-protein kinase 1) activates EIF4E [ACSN, Cui2007, HPRD, HPRD-phos, InnateDB, Kinexus, PhosphoPoint, PhosphoSite, REACH, RLIMS-P, SIGNOR, SPIKE, SignaLink3, Sparser, Wang, iPTMnet, phosphoELM; PMID 9155017, 9878069, 10022874, 11463832, 11723111, 12897141, 7782323, 8662663, 95301551, 11154262, 11606200, 12138083, 12193593, 15542544, 15574771, 15591312, 16540463, 16720573, 16982703, 17130135, 17689282, 17724079, 19663871, 20679199, 21635931, 25915158, 25921059, 25923732, 28745319, 31903169, 32066877, 34012509, 11007962, 15350534, 15851026, 19694499, 20299272, 20374746, 21949767, 22392765, 23359369, 23550651, 24504069, 24551240, 25004955, 25193863, 25403230, 26097864, 26945967, 27050281, 30211342, 32924027, 9561852, 20626350, 17145710, 23331499]
3. EIF4G1 (Eukaryotic translation initiation factor 4 gamma 1) activates EIF4E [BioGRID, Cui2007, DIP, HINT, HPRD, InnateDB, IntAct, LMPID, Lit-BM-17, MPPI, SPIKE, Wang; PMID 10600798, 20212144, 20360945, 6853548, 18955708, 21191102, 23665581, 15153109, 15361857, 19440045, 23094039, 25923732, 27592390, 27773676, 29987188, 30881679, 33961781, 7651417, 8521827, 9418880, 9878069, 12071973, 16281055, 16541103, 16648488, 9372926, 16467844, 17689282, 10753870, 16720573, 22509910, 22586265, 26186194, 17145710]
4. MKNK2 (MAP kinase-interacting serine/threonine-protein kinase 2) activates EIF4E [Cui2007, HPRD, HPRD-phos, InnateDB, KEGG, PhosphoNetworks, PhosphoPoint, PhosphoSite, REACH, RLIMS-P, SIGNOR, SignaLink3, Sparser, Wang, dbPTM, iPTMnet, phosphoELM; PMID 12897141, 9155017, 11463832, 11723111, 7782323, 8662663, 95301551, 9878069, 11154262, 15851026, 16540463, 17724079, 20374746, 20722422, 21734645, 21949767, 22392765, 23550651, 24504069, 25193863, 25403230, 26097864, 26268528, 27050281, 23331499, 7665584]
5. EIF4EBP2 (Eukaryotic translation initiation factor 4E-binding protein 2) inhibits EIF4E [DIP, ELM, HINT, HPRD, HuRI, InnateDB, IntAct, LMPID, Lit-BM-17, SPIKE; PMID 24207126, 10406811, 15153109, 16271312, 17316564, 21661078, 33961781, 7651417, 7935836, 8939971, 16189514, 24722188, 25416956, 31515488, 32296183, 20347422, 26186194, 11847216, 15550948]
6. EIF4EBP3 (Eukaryotic translation initiation factor 4E-binding protein 3) activates (majority of sources) or inhibits EIF4E [BioGRID, CA1, Cui2007, ELM, HINT, HPRD, HuRI, IntAct, LMPID, Lit-BM-17, SPIKE, Wang; PMID 12482586, 9593750, 7935836, 9472019, 10394359, 15153109, 33961781, 16271312, 24722188, 25416956, 32296183, 11847216, 15550948, 16189514]
7. PRKCA (Protein kinase C alpha type) activates EIF4E [CA1, Cui2007, HPRD, HPRD-phos, Kinexus, NetworKIN, PhosphoPoint, PhosphoSite, SIGNOR, Wang, iPTMnet, phosphoELM; PMID 1911648, 2355012, 8662663, 11463832, 11723111, 12897141, 17570479, 9155017, 95301551, 9878069]
8. PRKCB (Protein kinase C beta type) activates EIF4E [HPRD, HPRD-phos, PhosphoPoint, PhosphoSite, SIGNOR, iPTMnet, phosphoELM; PMID 8662663, 11463832, 11723111, 12897141, 9155017, 95301551, 9878069]
9. PRKCG (Protein kinase C gamma type) acts on EIF4E [HPRD, HPRD-phos, PhosphoPoint, PhosphoSite, SIGNOR, iPTMnet, phosphoELM; PMID 8662663, 11463832, 11723111, 12897141, 9155017, 95301551, 9878069]
10. DDX3X (ATP-dependent RNA helicase DDX3X) inhibits EIF4E [ELM, HINT, InnateDB, IntAct, LMPID, SIGNOR; PMID 17667941, 18596238, 19262567, 21883093, 22872150]
11. EIF4G2 (Eukaryotic translation initiation factor 4 gamma 2) inhibits EIF4E [CA1, Cui2007, HPRD, InnateDB, Wang; PMID 10944120, 10394359, 16467844]
12. CARD14 (Caspase recruitment domain-containing protein 14) activates EIF4E [CA1, Cui2007, Wang; PMID 10022874, 9155017]
13. ELAVL1 (ELAV-like protein 1) activates EIF4E [HINT, SPIKE, Wang; PMID 15257295, 19114552]
14. MYC (Myc proto-oncogene protein) activates EIF4E [SPIKE, Wang; PMID 16915296, 18593934]
15. AURKA (Aurora kinase A) activates EIF4E [SIGNOR; PMID 28073841]
16. BIRC2 (Baculoviral IAP repeat-containing protein 2) inhibits EIF4E [SIGNOR; PMID 28852129]
17. EIF4A2 (Eukaryotic initiation factor 4A-II) activates EIF4E [InnateDB, SPIKE, Wang; PMID 17353931]
18. HNRNPK (Heterogeneous nuclear ribonucleoprotein K) activates EIF4E [SPIKE; PMID 16024782]
19. MAPKAPK5 (MAP kinase-activated protein kinase 5) acts on EIF4E [HPRD, PhosphoPoint; PMID 9628874]
20. MTOR (Serine/threonine-protein kinase mTOR) inhibits EIF4E [SIGNOR, Wang; PMID 35697076]
21. NUP214 (Nuclear pore complex protein Nup214) activates EIF4E [Sparser, Wang; PMID 24073922]
22. PABPC1 (Polyadenylate-binding protein 1) activates EIF4E [SIGNOR, Wang; PMID 30209168]
23. PIK3C2A (Phosphatidylinositol 4-phosphate 3-kinase C2 domain-containing subunit alpha) acts on EIF4E [RLIMS-P, iPTMnet; PMID 7782349]
24. PPP2CA (Serine/threonine-protein phosphatase 2A catalytic subunit alpha isoform) inhibits EIF4E [SIGNOR; PMID 20927323]
25. STUB1 (E3 ubiquitin-protein ligase CHIP) inhibits EIF4E [SIGNOR; PMID 28852129]
26. Signalling regulators without a cited paper, each activates EIF4E: AAAS, CASP1, CASP10, CASP2, CASP3, CASP4, CASP5, CASP6, CASP7, CASP8, CASP9, EIF4H, MAPK11, MAPK14, MAX, NUP153, NUP155, NUP188, NUP205, NUP210, NUP35, NUP42, NUP43, NUP50, NUP85, NUP88, NUP93, NUP98, PAN2, PAN3, POM121, PPP2R5D, RAE1, RANBP2, RHEB, SEH1L, TPR [Wang]; GRK7 [KEGG]
27. Signalling regulators without a cited paper, each inhibits EIF4E: EBP [Cui2007, Wang]; MLST8, RPTOR, TP53 [Wang]
28. MYC (Myc proto-oncogene protein) induces transcription of EIF4E [DoRothEA-A, DoRothEA-reviews, ExTRI, HTRI, HTRIdb, RegNetwork, TFactS, TRED, DoRothEA confidence A; PMID 12695333, 14519204, 15094771, 16112647, 18593934, 22456335, 24814906, 8756633]
29. AR (Androgen receptor) regulates transcription of EIF4E [HTRIdb; PMID 20610535]
30. FOXP3 (Forkhead box protein P3) regulates transcription of EIF4E [HTRIdb; PMID 20554955]
31. hsa-miR-141-3p targets the mRNA of EIF4E [miRTarBase; PMID 21238947]
32. hsa-miR-145 targets the mRNA of EIF4E [miRTarBase; PMID 21092188]
33. hsa-miR-34c-3p targets the mRNA of EIF4E [miRTarBase; PMID 26250586]
34. hsa-miR-497 targets the mRNA of EIF4E [miRTarBase; PMID 24845562]
35. hsa-miR-613 targets the mRNA of EIF4E [miRTarBase; PMID 32943930]
36. 2287236 inhibits EIF4E [SIGNOR; PMID 21507972]
37. Small molecules without a cited paper, each acts on EIF4E: 36462, 3657, 5284616 [CancerDrugsDB]
38. Dephosphorylation at Ser209 by PPP2CA [SIGNOR; PMID 20927323]
39. Phosphorylation at Ser209 by MKNK1 [HPRD, KEA, PhosphoSite, REACH, RLIMS-P, SIGNOR, Sparser, phosphoELM; PMID 9155017, 9878069, 11463832, 11723111, 12897141, 7782323, 8662663, 95301551, 11007962, 15350534, 15851026, 16540463, 17724079, 19694499, 20299272, 20374746, 21949767, 22392765, 23359369, 23550651, 24504069, 24551240, 25004955, 25193863, 25403230, 26097864, 26945967, 27050281, 30211342, 32924027, 9561852]; MKNK2 [HPRD, KEA, PhosphoNetworks, PhosphoSite, REACH, RLIMS-P, SIGNOR, Sparser, dbPTM, phosphoELM; PMID 12897141, 9155017, 11463832, 11723111, 7782323, 8662663, 95301551, 9878069, 11154262, 15851026, 16540463, 17724079, 20374746, 20722422, 21734645, 21949767, 22392765, 23550651, 24504069, 25193863, 25403230, 26097864, 26268528, 27050281, 7665584]; PRKCA [HPRD, KEA, SIGNOR; PMID 8662663, 11463832, 11723111, 12897141, 17570479, 9155017, 95301551, 9878069]; PRKCG [HPRD, KEA, SIGNOR; PMID 8662663, 11463832, 11723111, 12897141, 9155017, 95301551, 9878069]; PRKCB [HPRD, KEA, SIGNOR; PMID 8662663, 11463832, 11723111, 12897141, 9155017, 95301551, 9878069]; PPP2CA [SIGNOR; PMID 20927323]
40. Phosphorylation at Thr210 by PRKCA [KEA; PMID 9878069]
41. Phosphorylation at Ser240 by MKNK1 [HPRD, PhosphoSite, phosphoELM]; MKNK2 [HPRD, PhosphoSite, phosphoELM]; PRKCG [HPRD, PhosphoSite, phosphoELM]; PRKCB [HPRD, PhosphoSite, phosphoELM]; PRKCA [HPRD, PhosphoSite, phosphoELM]
42. Binding partners, no direction known: EIF3A [Cui2007, Wang]; EIF4A1 [HINT, InnateDB, IntAct, SPIKE, Wang; PMID 17353931, 33961781, 35271311, 17145710]; EIF4B [Cui2007, HPRD, Wang; PMID 2016328]; EIF4E [HINT, HPRD; PMID 17631896, 19440045, 22178476, 23094039, 25049413, 27592390, 27773676, 30881679, 33892272, 35982046, 37471629, 12482586]; EIF4ENIF1 [HINT, HPRD, InnateDB, IntAct, Lit-BM-17, SPIKE; PMID 10856257, 33961781, 34133714, 16189514, 16467844, 19060904, 25416956, 24722188, 26186194, 16713569]; EIF4G3 [DIP, ELM, HINT, HPRD, InnateDB, IntAct, LMPID, Lit-BM-17, MPPI, SPIKE, Wang; PMID 20212144, 21191102, 10394359, 33961781, 9418880, 16189514, 26186194]; EMX2 [HPRD, SPIKE; PMID 15247416, 17145710]; GEMIN5 [LMPID, SPIKE; PMID 16739988, 17145710]; KANK2 [HuRI, IntAct; PMID 24722188, 25416956, 32296183]; PML [BioGRID, HINT, HPRD, InnateDB, SPIKE; PMID 11500381, 11575918, 12167712, 12438698, 12554669, 19262567, 16189514]; VCL [HINT, InnateDB, SPIKE; PMID 15163412, 16189514]

Intercellular roles and location: intracellular
SIGNOR pathways: COVID-19 Causal Network; Insulin Signaling; MTOR Signaling; Mitochondrial dynamics in T cell exhaustion; PI3K/AKT Signaling; SARS-CoV STRESS GRANULES
NetPath pathways: Alpha6 Beta4 Integrin; Brain-derived neurotrophic factor (BDNF); Interleukin-2 (IL-2); Interleukin-6 (IL-6); Leptin; Thymic stromal lymphopoietin (TSLP)
SignaLink pathways: JAK/STAT; Receptor tyrosine kinase; TGF